C8x-C8y:*-X:C8x+C8x-C8x+C8x
KEGG reaction class RC01637 (atom-type changes at the reaction centre, the different atoms and the matched atoms)

[Substrate-product pairs]
  L-Tryptophan / 5-Chloro-L-tryptophan
  L-Tryptophan / 6-Chloro-L-tryptophan
  L-Tryptophan / 5-Bromo-L-tryptophan
  D-Tryptophan / 6-Chloro-D-tryptophan
  Chlorobenzene / 1,4-Dichlorobenzene

[Reactions]
  1,4-Dichlorobenzene <=> Chlorobenzene (R06850)
  L-Tryptophan + FADH2 + Cl- + Oxygen + H+ <=> 5-Chloro-L-tryptophan + FAD + 2 H2O (R12031)
  L-Tryptophan + FADH2 + Cl- + Oxygen + H+ <=> 6-Chloro-L-tryptophan + FAD + 2 H2O (R12032)
  D-Tryptophan + FADH2 + Cl- + Oxygen + H+ <=> 6-Chloro-D-tryptophan + FAD + 2 H2O (R12033)
  L-Tryptophan + NADPH + Bromide + Oxygen + H+ <=> 5-Bromo-L-tryptophan + NADP+ + 2 H2O (R13631)

[Pathways]
  Chlorocyclohexane and chlorobenzene degradation (rn00361)
  Biosynthesis of various other secondary metabolites (rn00997)
  Metabolic pathways (rn01100)
  Biosynthesis of secondary metabolites (rn01110)
  Microbial metabolism in diverse environments (rn01120)

[Orthologs]
  tryptophan 5-brominase (NADPH) [EC:1.14.19.82] (K28723)
  tryptophan 5-brominase (NADPH) [EC:1.14.19.82] (K28724)
